Pathway figure: Impact of Elevated Levels of Dissolved CO2 on Performance and Proteome Response of an Industrial 2′-Fucosyllactose Producing Escherichia coli Strain
Paper: Impact of Elevated Levels of Dissolved CO2 on Performance and Proteome Response of an Industrial 2′-Fucosyllactose Producing Escherichia coli Strain. Greta Gecse, et al. Microorganisms. 2022 Jun;10(6):1145. PMC9228177, F1
Possible Homo sapiens genes, matched automatically to the figure's text: BGN, GPI, PGPEP1, MAN2C1, GAL, GALP, MAN2B1, LEMD3, GMDS, DECR1, MTG1, FUCA1

Caption: Simplified overview of the 2′-FL pathway in the E. coli production strain. The general modifications required for efficient 2′-FL synthesis include the expression of a heterologous fucosyl-transferase (encoded by futC), lacZ deletion to avoid breakdown of lactose, overexpression of the colanic acid pathway genes for efficient production of GDP-L-fucose, and the deletion of wcaJ to avoid further conversion of GDP-L-fucose to colanic acid. In addition to 2′-FL, the byproduct difucosyllactose (DFL) can be formed by the addition of a second fucose unit. Its formation rate is 2′-FL relative and dependent on the kinetics and rates of the reactions described above.
